# IPK1, inositol pentakisphosphate 2-kinase (Saccharomyces cerevisiae S288c)

Lipid-related gene in the LIPID MAPS Proteome Database (LMP007297). Gene ID 851910. UniProt Q06667.

Synonyms: GSL1
Alternate names: inositol pentakisphosphate 2-kinase
EC Number: 2.7.1.158
Catalytic Activity: ATP + 1D-myo-inositol 1,3,4,5,6- pentakisphosphate = ADP + 1D-myo-inositol hexakisphosphate.
Function: Has kinase activity and phosphorylates inositol- 1,3,4,5,6-pentakisphosphate (Ins(1,3,4,5,6)P5) to produce 1,2,3,4,5,6-hexakisphosphate (InsP6), also known as phytate. {ECO:0000269 PubMed:10960485}.
Similarity: Belongs to the IPK1 type 1 family. {ECO:0000305}.
Subcellular Location: Nucleus {ECO:0000269 PubMed:10390371}.
BioCyc pathways: 1D-myo-inositol hexakisphosphate biosynthesis I (from Ins(1,4,5)P3); inositol phosphate biosynthesis; inositol pyrophosphates biosynthesis
GO function: ATP binding (IEA); inositol pentakisphosphate 2-kinase activity (IDA)
GO process: inositol phosphate biosynthetic process (IDA); nuclear-transcribed mRNA catabolic process, non-stop decay (IMP)
GO component: nucleus (IDA)
Domains: Inositol-pentakisphosphate 2-kinase